N-acetylneuraminate degradation in Streptococcus mutans serotype c (strain ATCC 700610 / UA159)

Class: Amino-sugar metabolism

Sub-pathway: D-fructose 6-phosphate from N-acetylneuraminate
Step 5 of 5: Glucosamine-6-phosphate deaminase, gene nagB (SMU_636), UniProt Q8DV70, EC 3.5.99.6
  alpha-D-glucosamine 6-phosphate + H2O = beta-D-fructose 6-phosphate + NH4(+) [RHEA:12172]
  Evidence for the pathway: by sequence model
